A KEGG ortholog group

[Functional classification]
KEGG Orthology (KO) > Brite Hierarchies > Protein families: genetic information processing > Mitochondrial biogenesis
Mitochondrial biogenesis > Mitochondrial DNA transcription, translation, and replication factors > Mitochondrial transcription and translation factors > Other mitochondrial DNA transcription and translation factors

The ortholog described above: cytochrome b pre-mRNA-processing protein 1
KEGG ortholog K17660
Symbol: CBP1

[Genes in model organisms]
Saccharomyces cerevisiae (budding yeast): CBP1

[References]
Chen W and Dieckmann CL. Genetic evidence for interaction between Cbp1 and specific nucleotides in the 5' untranslated region of mitochondrial cytochrome b mRNA in Saccharomyces cerevisiae. Mol Cell Biol 17:6203-11 (1997) PMID:9343381
